CTDSP1
Organism: Homo sapiens
Modification: dephosphorylation
Protein name: Carboxy-terminal domain RNA polymerase II polypeptide A small phosphatase 1

Substrates and sites (the sources may list a subunit or partner of the modifying enzyme):
- POLR2A: Ser1616 [SIGNOR; PMID 17157258]; Ser1619 [SIGNOR; PMID 22137580]; Ser1623 [SIGNOR; PMID 22137580]; Ser1626 [SIGNOR; PMID 22137580]; Ser1644 [SIGNOR; PMID 22137580]; Ser1647 [SIGNOR; PMID 22137580]; Ser1651 [SIGNOR; PMID 22137580]; Ser1654 [SIGNOR; PMID 22137580]; Ser1665 [SIGNOR; PMID 22137580]; Ser1668 [SIGNOR; PMID 22137580]; Ser1672 [SIGNOR; PMID 22137580]; Ser1675 [SIGNOR; PMID 22137580]; Ser1693 [SIGNOR; PMID 22137580]; Ser1696 [SIGNOR; PMID 22137580]; Ser1714 [SIGNOR; PMID 22137580]; Ser1717 [SIGNOR; PMID 22137580]; Ser1721 [SIGNOR; PMID 22137580]; Ser1724 [SIGNOR; PMID 22137580]; Ser1735 [SIGNOR; PMID 22137580]; Ser1738 [SIGNOR; PMID 22137580]; Ser1763 [SIGNOR; PMID 22137580]; Ser1766 [SIGNOR; PMID 22137580]; Ser1784 [SIGNOR; PMID 22137580]; Ser1787 [SIGNOR; PMID 22137580]
- SMAD1: Ser187 [DEPOD, SIGNOR; PMID 16882717, 17085434]; Ser195 [DEPOD, SIGNOR; PMID 16882717, 17085434]; Ser206 [DEPOD, SIGNOR; PMID 16882717, 17085434]; Ser214 [SIGNOR; PMID 17085434]
- SMAD2: Thr8 [DEPOD; PMID 17035229, 17085434]; Thr220 [SIGNOR; PMID 17035229]; Ser245 [DEPOD, SIGNOR; PMID 17035229, 17085434]; Ser250 [DEPOD, SIGNOR; PMID 17035229, 17085434]; Ser255 [DEPOD, SIGNOR; PMID 17035229, 17085434]
- SMAD3: Thr8 [DEPOD; PMID 17035229]; Ser204 [DEPOD, SIGNOR; PMID 17035229]; Ser208 [DEPOD, SIGNOR; PMID 17035229]; Ser213 [DEPOD, SIGNOR; PMID 17035229]
- TWIST1: Ser68 [SIGNOR; PMID 26975371]